Cell_cycle_block
Type: phenotype
Organism: Homo sapiens
Identifier: SIGNOR-PH10

Curated causal relations that act on it:
- 7a (ORF7a protein, Severe acute respiratory syndrome-related coronavirus) up-regulates Cell_cycle_block (phenotype) (indirect).
  Evidence (PMID 16303160; Homo sapiens, HEK-293 cell): Expression of SARS-CoV ORF7a block cell cycle arrest in G0/G1
- BRCA1 (Breast cancer type 1 susceptibility protein) up-regulates Cell_cycle_block (phenotype) (indirect).
  Evidence (PMID 15549093): The BRCA1 protein also contributes to cell-cycle arrest and DNA repair by homologous recombination
- CDKN1A (Cyclin-dependent kinase inhibitor 1) up-regulates Cell_cycle_block (phenotype) (indirect).
  Evidence (PMID 24470334; Homo sapiens): The cell cycle regulator p21 is induced early in myoblast differentiation and functions to block cell cycle progression
- CDKN1B (Cyclin-dependent kinase inhibitor 1B) up-regulates Cell_cycle_block (phenotype) (indirect).
  Evidence (PMID 18423396; Homo sapiens): Moreover, expression of p27(kip1), an inhibitor of the cell cycle, was down regulated in an akt1/pkbalpha-specific manner during adipocytedifferentiation.
- FOXO3 (Forkhead box protein O3) up-regulates Cell_cycle_block (phenotype) (indirect).
  Evidence (PMID 14976264; Homo sapiens, HEK-293 cell): Sirt1 increased foxo3's ability to induce cell cycle arrest and resistance to oxidative stress
- RB1 (Retinoblastoma-associated protein) up-regulates Cell_cycle_block (phenotype) (indirect).
  Evidence (PMID 21524151; Homo sapiens): Consistent with this, the magnitude of the response (i.e. the fraction of cells undergoing arrest) appears to diminish the closer the cells are to the time of S-phase entry. The existence of a time gap between full pRb phosphorylation and S-phase entry is also consistent with the notion that E2F, once released from pRb, transcriptionally activates factors needed for S-phase entry, a process which likely requires a significant amount of time.
- RBL2 (Retinoblastoma-like protein 2) up-regulates Cell_cycle_block (phenotype) (indirect).
  Evidence (PMID 10801445; Mus musculus, C2C12 cell): Although forced expression of either p130 or pRb in mouse C2 myoblasts efficiently blocked cell cycle progression, only p130 inhibited the differentiation program.
- SIRT1 (NAD-dependent protein deacetylase sirtuin-1) up-regulates Cell_cycle_block (phenotype) (indirect).
  Evidence (PMID 14976264; Homo sapiens, HEK-293 cell): Sirt1 increased foxo3's ability to induce cell cycle arrest and resistance to oxidative stress